Pantothenate and CoA Biosynthesis (SMP0000027, PW000032)

Organism: Homo sapiens
Category: Metabolite Pathway / Metabolic

Steps:
1. Adenosine triphosphate + Pantetheine => Pantetheine 4'-phosphate + Adenosine diphosphate; enzyme: Pantothenate kinase 1 (PANK1); EC 2.7.1.33; in Cytoplasm
2. Pantetheine 4'-phosphate + Adenosine triphosphate => Dephospho-CoA + Pyrophosphate; enzyme: Bifunctional coenzyme A synthase (COASY); in Cytoplasm
3. Dephospho-CoA + Water <=> Adenosine monophosphate + Pantetheine 4'-phosphate; enzyme: Ectonucleotide pyrophosphatase/phosphodiesterase family member 1 (ENPP1); in Cytoplasm
4. Dephospho-CoA + Adenosine triphosphate => Coenzyme A + Adenosine diphosphate; enzyme: Bifunctional coenzyme A synthase (COASY); in Cytoplasm
5. Pantetheine + Water => Cysteamine + Pantothenic acid; enzyme: Pantetheinase (VNN1); EC 3.5.1.92; in Cell Membrane
6. Adenosine triphosphate + Pantothenic acid => Adenosine diphosphate + D-4'-Phosphopantothenate; enzyme: Pantothenate kinase 1 (PANK1); EC 2.7.1.33; in Cytoplasm
7. L-Cysteine + Cytidine triphosphate + D-4'-Phosphopantothenate => Cytidine monophosphate + 4'-Phosphopantothenoylcysteine + Pyrophosphate; enzyme: Phosphopantothenate--cysteine ligase (PPCS); EC 6.3.2.5; in Cytoplasm
8. 4'-Phosphopantothenoylcysteine => Pantetheine 4'-phosphate + Carbon dioxide; enzyme: Phosphopantothenoylcysteine decarboxylase (PPCDC); EC 4.1.1.36; in Cytoplasm
9. D-Pantothenoyl-L-cysteine + Adenosine triphosphate => 4'-Phosphopantothenoylcysteine + Adenosine diphosphate; enzyme: Pantothenate kinase 1 (PANK1); EC 2.7.1.33; in Cytoplasm

Linked pathways:
Intestinal Microflora via D-Pantothenoyl-L-cysteine, Pantothenol; Cysteine Metabolism (SMP0000013) via L-Cysteine

Proteins:
Pantetheinase (VNN1, O95497); Pantothenate kinase 1 (PANK1, Q8TE04); Ectonucleotide pyrophosphatase/phosphodiesterase family member 1 (ENPP1, P22413); Phosphopantothenoylcysteine decarboxylase (PPCDC, Q96CD2); Phosphopantothenate--cysteine ligase (PPCS, Q9HAB8); Bifunctional coenzyme A synthase (COASY, Q13057)

Metabolites:
4'-Phosphopantothenoylcysteine; Adenosine diphosphate; Adenosine monophosphate; Adenosine triphosphate; Carbon dioxide; Coenzyme A; Cysteamine; Cytidine monophosphate; Cytidine triphosphate; D-4'-Phosphopantothenate; D-Pantothenoyl-L-cysteine; Dephospho-CoA; L-Cysteine; Pantetheine; Pantetheine 4'-phosphate; Pantothenic acid; Pantothenol; Pyrophosphate; Water

Description:
Pantothenate, also called vitamin B5, is a nutrient that everyone requires in their diet. The nutrient gets its name from the greek word “pantothen” which means “from everywhere.” The reason it is called this is because pantothenic acid is found in almost every food. It is a precursor of coenzyme A, which is an essential part of many reactions in the body, specifically important in the production of compounds like cholesterol and different fatty acids. Most of pantothenic acid is found in food as phosphopentetheine or coenzyme A. Pantothenic acid, pantetheine 4’-phosphate and pantetheine are all found in red blood cells. The 6 step process in which coenzyme A is created begins with the creation of pantothenic acid from pantetheine, which is catalyzed by the enzyme pantetheinase. Pantothenic acid then works with pantothenate kinase 1 to produce D-4’-phosphopantothenate. This compound quickly becomes 4’phosphopantothenoylcysteine through the enzyme phosphopantothenate-cysteine ligase. 4’phosphopantothenoylcysteine then uses phosphopantothenoylcysteine decarboxylase to create pantetheine 4’-phosphate. This compound then undergoes two reactions, both resulting in the production of dephospho-CoA; the first reaction uses ectonucleotide pyrophosphatase/phosphodiesterase family member 1, the second uses bifunctional coenzyme A synthase. In the final step of coenzyme A synthesization, bifunctional coenzyme A synthase catalyzes dephospho-CoA into coenzyme A.

References:
PMID 9790769, PMID 14702039, PMID 14574404, PMID 14523052, PMID 11809413